Iron-sulfur cluster biosynthesis in Aeromonas salmonicida (strain A449)

Class: Cofactor biosynthesis

Member: Cysteine desulfurase IscS, gene iscS (ASA_2612), UniProt A4SP14, EC 2.8.1.7
  (sulfur carrier)-H + L-cysteine = (sulfur carrier)-SH + L-alanine [RHEA:43892]
  Cofactors: pyridoxal 5'-phosphate
  Location: Cytoplasm
  Evidence for the pathway: by sequence model
